Organism: Homo sapiens

Regulation collected from pathway and interaction resources:
STAT6 (Signal transducer and activator of transcription 6) regulates transcription of [this gene product] [PAZAR; PMID 21828071]

Intercellular roles and location: intracellular

Target: PTGR2
Identifier: Q8N8N7
Protein name: Prostaglandin reductase 2